Kinetic measurements of one enzymatic reaction
Aspergillus niger: kynureninase (EC 3.7.1.3). Source: Kynureninase-Type enzymes of Penicillum roqueforti, Aspergillus niger, Rhizopus stolonifer, and Pseudomonas fluorescens: further evidence for distinct kynureninase and hydroxykynureninase activities (PMID 164432).
  - forward direction; tissue mycelium; cofactor Pyridoxal phosphate; pH 7, 25 °C; concentration(3-Hydroxy-L-kynurenine) 0 to 0.0001 M, Vmax 2e-07 katal l^-1, Km(3-Hydroxy-L-kynurenine) 0.000143 M, concentration(Pyridoxal phosphate) 4e-06 M
  - forward direction; tissue mycelium; cofactor Pyridoxal phosphate; pH 7, 25 °C; concentration(Pyridoxal phosphate) 4e-06 M, concentration(3-Hydroxy-L-kynurenine) 0 to 0.0001 M, Vmax 5.217e-09 katal l^-1, Km(3-Hydroxy-L-kynurenine) 3.85e-06 M
Cupriavidus metallidurans: kynureninase (EC 3.7.1.3). Source: NAD biosynthesis: identification of the tryptophan to quinolinate pathway in bacteria (PMID 14700627).
  - forward direction; cofactor Pyridoxal phosphate; rate law Michaelis-Menten; recombinant; pH 8; concentration(unknown compound) 0.2 mg/ml, kcat 2.9 s^-1, kcat/Km(3-Hydroxy-L-kynurenine) 7.4e+04 M^-1 s^-1, concentration(3-Hydroxy-L-kynurenine) 0 to 0.01 M, concentration(Pyridoxal phosphate) 5.6e-06 M, Km(3-Hydroxy-L-kynurenine) 4e-05 ± 2e-06 M
Homo sapiens: kynureninase (EC 3.7.1.3), KYNU (Q16719). Source: Cloning and recombinant expression of rat and human kynureninase (PMID 9180257).
  - forward direction; tissue liver; cofactor Pyridoxal phosphate; rate law Michaelis-Menten; recombinant; pH 8.5, 37 °C; concentration(unknown compound) 0.18 mg/ml, Km(3-Hydroxy-L-kynurenine) 4.9e-05 ± 6e-06 M, concentration(3-Hydroxy-L-kynurenine) 1e-05 to 0.0005 M, Vmax 7.167e-08 ± 3.333e-09 M s^-1, concentration(Pyridoxal phosphate) 2e-05 M
Penicillium roqueforti: kynureninase (EC 3.7.1.3). Source: Kynureninase-Type enzymes of Penicillum roqueforti, Aspergillus niger, Rhizopus stolonifer, and Pseudomonas fluorescens: further evidence for distinct kynureninase and hydroxykynureninase activities (PMID 164432).
  - forward direction; tissue mycelium; cofactor Pyridoxal phosphate; pH 7, 25 °C; Vmax 2.383e-06 katal l^-1, Km(3-Hydroxy-L-kynurenine) 5.88e-05 M, concentration(Pyridoxal phosphate) 4e-06 M, concentration(3-Hydroxy-L-kynurenine) 0 to 0.0001 M
  - forward direction; tissue mycelium; cofactor Pyridoxal phosphate; pH 7, 25 °C; concentration(Pyridoxal phosphate) 4e-06 M, Km(3-Hydroxy-L-kynurenine) 4.55e-06 M, Vmax 1.235e-09 katal l^-1, concentration(3-Hydroxy-L-kynurenine) 0 to 0.0001 M
Pseudomonas fluorescens: kynureninase (EC 3.7.1.3), kynU (P83788). Source: The mechanism of kynurenine hydrolysis catalyzed by kynureninase (PMID 118164).
  - forward direction; rate law Michaelis-Menten; pH 8, 25 °C; concentration(unknown compound) 0.087 mg/ml, Km(3-Hydroxy-L-kynurenine) 0.0002 M, Vmax 3.5e-05 mol s^-1 g^-1
Pseudomonas fluorescens: kynureninase (EC 3.7.1.3), kynU (P83788). Source: Kynureninase-Type enzymes of Penicillum roqueforti, Aspergillus niger, Rhizopus stolonifer, and Pseudomonas fluorescens: further evidence for distinct kynureninase and hydroxykynureninase activities (PMID 164432).
  - forward direction; cofactor Pyridoxal phosphate; pH 7, 25 °C; Km(3-Hydroxy-L-kynurenine) 0.0005 M, concentration(3-Hydroxy-L-kynurenine) 0 to 0.0001 M, Vmax 5.05e-07 katal l^-1, concentration(Pyridoxal phosphate) 4e-06 M
Rattus norvegicus: kynureninase (EC 3.7.1.3), Kynu (P70712). Source: Cloning and recombinant expression of rat and human kynureninase (PMID 9180257).
  - forward direction; tissue liver; cofactor Pyridoxal phosphate; rate law Michaelis-Menten; recombinant; pH 8.5, 37 °C; Km(3-Hydroxy-L-kynurenine) 3.2e-05 ± 5e-06 M, concentration(3-Hydroxy-L-kynurenine) 1e-05 to 0.0005 M, concentration(Pyridoxal phosphate) 2e-05 M, concentration(unknown compound) 0.78 mg/ml, Vmax 7e-08 ± 1.667e-09 M s^-1
  - forward direction; tissue liver; inhibited by o-Methoxybenzoylalanine; cofactor Pyridoxal phosphate; rate law Competitive inhibition; recombinant; pH 8.5, 37 °C; concentration(Pyridoxal phosphate) 2e-05 M, concentration(o-Methoxybenzoylalanine) 5e-06 M, Ki(o-Methoxybenzoylalanine) 1.3e-05 ± 4e-06 M, concentration(3-Hydroxy-L-kynurenine) 2.7e-05 to 3.7e-05 M, concentration(unknown compound) 0.78 mg/ml
Rhizopus stolonifer: kynureninase (EC 3.7.1.3). Source: Kynureninase-Type enzymes of Penicillum roqueforti, Aspergillus niger, Rhizopus stolonifer, and Pseudomonas fluorescens: further evidence for distinct kynureninase and hydroxykynureninase activities (PMID 164432).
  - forward direction; tissue mycelium; cofactor Pyridoxal phosphate; pH 7, 25 °C; Km(3-Hydroxy-L-kynurenine) 6.67e-06 M, concentration(Pyridoxal phosphate) 4e-06 M, concentration(3-Hydroxy-L-kynurenine) 0 to 0.0001 M, Vmax 1.75e-07 katal l^-1

Reaction: H2O + 3-Hydroxy-L-kynurenine <-> L-Alanine + 3-Hydroxyanthranilate (SABIO-RK)